# tripartite motif-containing protein 17
KEGG ortholog K12007
Symbol: TRIM17
EC: 2.3.2.27

## Functional classification
KEGG Orthology (KO) > Brite Hierarchies > Protein families: genetic information processing > Ubiquitin system
Enzymes > 2. Transferases > 2.3  Acyltransferases > 2.3.2  Aminoacyltransferases > 2.3.2.27  RING-type E3 ubiquitin transferase
Ubiquitin system > Ubiquitin ligases (E3) > Single Ring-finger type E3 > TRIM/RBCC proteins

## Genes in model organisms
Homo sapiens (human): TRIM17
Mus musculus (house mouse): Trim17
Rattus norvegicus (rat): Trim17

## References
Urano T et al. TRIM44 interacts with and stabilizes terf, a TRIM ubiquitin E3 ligase. Biochem Biophys Res Commun 383:263-8 (2009) PMID:19358823
